MNXR185162: reaction in the MetaNetX namespace

Reaction: C15812 = an [L-cysteine desulfurase]
Not balanced or not checked.
Compounds:
- C15812 (MNXM163766; seedM:cpd14548)
- an [L-cysteine desulfurase] (MNXM6308; metacycM:L-Cysteine-Desulfurases), C3H5NOS*2, charge 0, SMILES [*]N[C@@H](CS)C([*])=O

The same reaction in each source database:
- ModelSEED rxn43454: C15812 = L-Cysteine-Desulfurases
